CD40/CD40L signaling

Organism: Homo sapiens
Source: NCI-Nature Pathway Interaction Database cd40_pathway

Outcomes:
- B cell affinity maturation: positive regulators: CD40/CD40L (trimer)/TRAF6
- regulation of isotype switching to IgE isotypes: positive regulators: CD40/CD40L (trimer)/TRAF2 (trimer)/TRAF6
- regulation of isotype switching to IgE isotypes: positive regulators: IL4
- regulation of isotype switching to IgE isotypes: positive regulators: B-Lymphocyte
- plasma cell differentiation: positive regulators: CD40/CD40L (trimer)/TRAF6
- B cell proliferation: positive regulators: IgM (FCAMR)
- B cell proliferation: positive regulators: CD40/CD40L (trimer)/TRAF2 (trimer)/MEKK1
- regulation of germinal center formation: positive regulators: CD40/CD40L (trimer)/TRAF2 (trimer)/TRAF6
- regulation of germinal center formation: positive regulators: B-Lymphocyte
- regulation of isotype switching to IgG isotypes: positive regulators: IL4
- regulation of isotype switching to IgG isotypes: positive regulators: CD40/CD40L (trimer)/TRAF2 (trimer)/MEKK1
- regulation of isotype switching to IgG isotypes: positive regulators: B-Lymphocyte
- proteasomal ubiquitin-dependent protein catabolic process: inhibited by: TRAF1
- proteasomal ubiquitin-dependent protein catabolic process: positive regulators: B-Lymphocyte
- proteasomal ubiquitin-dependent protein catabolic process: inhibited by: CD40/CD40L (trimer)/TRAF2 (trimer)/TRAF1

Steps (the source gives no order; links and order are inferred where one step's product is used by another):

1. Complex assembly
Reaction: 3 CD40 + CD40L (trimer) => CD40/CD40L (trimer)
Location: integral to membrane
Where:
  CD40L (trimer) = complex of 3 CD40L (CD40LG)
  CD40/CD40L (trimer) = complex of 3 CD40, 3 CD40L (CD40LG)
PMID: 1385114, 1374165
Next: step 22, step 15, step 2, step 3, step 17

2. Complex assembly
Reaction: CD40/CD40L (trimer) [integral to membrane] + CBL-b (CBLB) + TRAF2 [cytoplasm] => TRAF2/CBL-b + CD40/CD40L (trimer)/TRAF2 (trimer)/TRAF6 [integral to membrane]
Positive regulators: the process B-Lymphocyte
Where:
  TRAF2/CBL-b = complex of CBL-b (CBLB), TRAF2 {inactive, ubiquitination}
  CD40/CD40L (trimer)/TRAF2 (trimer)/TRAF6 = complex of 3 CD40, 3 TRAF2, 3 CD40L (CD40LG)
PMID: 9718306, 10433725, 10748139, 7544915, 17878343, 10318845
Next: step 5, step 4, step 13, step 12, regulation of isotype switching to IgE isotypes, regulation of germinal center formation

3. Complex assembly
Reaction: CD40/CD40L (trimer) [integral to membrane] + 3 TRAF2 [cytoplasm] => CD40/CD40L (trimer)/TRAF2 (trimer)/TRAF6 [integral to membrane]
PMID: 9718306, 10433725, 10748139, 7544915, 10318845
Next: step 5, step 4, step 13, step 12, regulation of isotype switching to IgE isotypes, regulation of germinal center formation

4. Complex assembly
Reaction: CD40/CD40L (trimer)/TRAF2 (trimer)/TRAF6 [integral to membrane] + TRAF6 => CD40/CD40L (trimer)/TRAF2 (trimer)/TRAF6 [integral to membrane]
PMID: 16260598
Next: step 5, step 13, step 12, regulation of isotype switching to IgE isotypes, regulation of germinal center formation

5. Transport
Reaction: CD40/CD40L (trimer)/TRAF2 (trimer)/TRAF6 [integral to membrane] => CD40/CD40L (trimer)/TRAF2 (trimer)/TRAF6 [membrane raft]
Catalyst: Zn2+
Positive regulators: the process B-Lymphocyte
PMID: 10748139
Next: step 6, step 10

6. Complex assembly
Reaction: CD40/CD40L (trimer)/TRAF2 (trimer)/TRAF6 [membrane raft] + MEKK1 (MAP3K1) => CD40/CD40L (trimer)/TRAF2 (trimer)/MEKK1 [membrane raft]
Where:
  CD40/CD40L (trimer)/TRAF2 (trimer)/MEKK1 = complex of 3 CD40, MEKK1 (MAP3K1) {O-phospho-L-threonine at 1400, O-phospho-L-threonine at 1412}, 3 TRAF2, 3 CD40L (CD40LG)
PMID: 17143273
Next: step 9, step 7, regulation of isotype switching to IgG isotypes, B cell proliferation

7.
Reaction: MKK4 (MAP2K4) => MKK4 (MAP2K4) {active, O-phospho-L-serine at 257, O-phospho-L-threonine at 261}
Catalyst: CD40/CD40L (trimer)/TRAF2 (trimer)/MEKK1 [membrane raft]
PMID: 17143273
Next: step 8

8.
Reaction: JNK family => JNK family-active (MAPK8) {active}
Catalyst: MKK4 (MAP2K4) {active, O-phospho-L-serine at 257, O-phospho-L-threonine at 261}
Positive regulators: the process B-Lymphocyte
Where:
  JNK family = any of Jnk1 (MAPK8), JNK2 (MAPK9), JNK3 (MAPK10)
  JNK family-active (MAPK8) {active} = any of Jnk1 (MAPK8) {active, O-phospho-L-threonine at 183, O4'-phospho-L-tyrosine at 185}, JNK2 (MAPK9) {active, O-phospho-L-threonine at 183, O4'-phospho-L-tyrosine at 185}, JNK3 (MAPK10) {active, O-phospho-L-threonine at 221, O4'-phospho-L-tyrosine at 223}
PMID: 10748139, 12133933, 12354380, 17143273
Next: step 24, step 14

9.
Reaction: p38alpha-beta => p38alpha-beta-active (MAPK14) {active}
Catalyst: CD40/CD40L (trimer)/TRAF2 (trimer)/MEKK1 [membrane raft]
Positive regulators: the process B-Lymphocyte
Where:
  p38alpha-beta = any of p38 alpha (MAPK14), p38 beta (MAPK11)
  p38alpha-beta-active (MAPK14) {active} = any of p38 alpha (MAPK14) {active, O-phospho-L-threonine at 180, O4'-phospho-L-tyrosine at 182}, p38 beta (MAPK11) {active, O-phospho-L-threonine at 180, O4'-phospho-L-tyrosine at 182}
PMID: 12133933, 12354380, 17143273

10. Complex assembly
Reaction: cIAP1/cIAP2 + CD40/CD40L (trimer)/TRAF2 (trimer)/TRAF6 [membrane raft] => CD40/CD40L (trimer)/TRAF2 (trimer)/cIAP1/cIAP2 [membrane raft]
Where:
  cIAP1/cIAP2 = complex of cIAP2 (BIRC3), cIAP1 (BIRC2)
  CD40/CD40L (trimer)/TRAF2 (trimer)/cIAP1/cIAP2 = complex of cIAP2 (BIRC3) {ubiquitination}, 3 CD40, 3 TRAF2, cIAP1 (BIRC2), 3 CD40L (CD40LG)
PMID: 18997792
Next: step 11

11.
Reaction: TRAF3 => TRAF3 {inactive, ubiquitination}
Catalyst: CD40/CD40L (trimer)/TRAF2 (trimer)/cIAP1/cIAP2 [membrane raft]
PMID: 18997792, 11304555, 10748139

12. Complex assembly
Reaction: CD40/CD40L (trimer)/TRAF2 (trimer)/TRAF6 [integral to membrane] + TRAF1 => CD40/CD40L (trimer)/TRAF2 (trimer)/TRAF1 [integral to membrane]
Where:
  CD40/CD40L (trimer)/TRAF2 (trimer)/TRAF1 = complex of TRAF1, 3 CD40, 3 TRAF2, 3 CD40L (CD40LG)
PMID: 7544915
Next: step 16, proteasomal ubiquitin-dependent protein catabolic process

13.
Reaction: JNK family => JNK family-active (MAPK8) {active}
Catalyst: CD40/CD40L (trimer)/TRAF2 (trimer)/TRAF6 [integral to membrane]
PMID: 17878362, 10318845, 16260598
Next: step 24, step 14

14.
Reaction: Jun => Jun {active, O-phospho-L-serine at 63, O-phospho-L-serine at 73}
Location: nucleus
Catalyst: JNK family-active (MAPK8) {active}
PMID: 17143273

15. Complex assembly
Reaction: TTRAP (TDP2) + CD40/CD40L (trimer) [integral to membrane] => CD40/CD40L (trimer)/TTRAP [integral to membrane]
Where:
  CD40/CD40L (trimer)/TTRAP = complex of 3 CD40, TTRAP (TDP2), 3 CD40L (CD40LG)
PMID: 10764746
Next: step 18, step 16

16.
Reaction: NF kappa B1 p50/RelA/I kappa B alpha {form 3} => NF kappa B1 p50/RelA/I kappa B alpha {form 1}
Location: cytoplasm
Catalyst: CD40/CD40L (trimer)/TRAF2 (trimer)/TRAF1 [integral to membrane]
Positive regulators: the process B-Lymphocyte
Inhibited by: CD40/CD40L (trimer)/TTRAP [integral to membrane]
Where:
  NF kappa B1 p50/RelA/I kappa B alpha {form 3} = complex of RelA, NF Kappa B1 (NFKB1) {inactive}, I kappa B alpha (NFKBIA)
  NF kappa B1 p50/RelA/I kappa B alpha {form 1} = complex of RelA, NF Kappa B1 (NFKB1) {inactive}, I kappa B alpha (NFKBIA) {O-phospho-L-serine}
PMID: 12958312, 10764746, 16622006, 10318845
Next: step 27

17. Complex assembly
Reaction: CD40/CD40L (trimer) [integral to membrane] + TRAF6 => CD40/CD40L (trimer)/TRAF6 [integral to membrane]
Where:
  CD40/CD40L (trimer)/TRAF6 = complex of TRAF6, 3 CD40, 3 CD40L (CD40LG)
PMID: 9718306, 8910514, 10318845
Next: step 18, step 19, step 21, plasma cell differentiation, B cell affinity maturation

18.
Reaction: NF kappa B1 p50/RelA/I kappa B alpha {form 3} => NF kappa B1 p50/RelA/I kappa B alpha {form 1}
Location: cytoplasm
Catalyst: CD40/CD40L (trimer)/TRAF6 [integral to membrane]
Inhibited by: CD40/CD40L (trimer)/TTRAP [integral to membrane]
PMID: 10764746, 16260598
Next: step 27

19. Complex assembly
Reaction: PI3K Class I family/CBL-b + CD40/CD40L (trimer)/TRAF6 [integral to membrane] => CD40/CD40L (trimer)/TRAF6/PI3K Class I family/CBL-b [integral to membrane]
Where:
  PI3K Class I family/CBL-b = complex of CBL-b (CBLB), PI3K Class I family
  PI3K Class I family = any of PI3K p110-beta/p85-beta, PI3K-gamma/p101, PI3K p110-alpha/p85-beta, PI3K {form 2}, PI3K-beta, PI3K p110-delta/p85-beta, PI3K p110-beta/p55-gamma, PI3K p110-delta/p55-gamma, PI3K-gamma/p84, PI3K p110-alpha/p55-gamma, PI3K-delta
  PI3K {form 2} = complex of P110-alpha (PIK3CA), PIK3R1
  PI3K-beta = complex of PIK3R1, p110-beta (PIK3CB)
  PI3K-gamma/p84 = complex of PI3Kgamma (PIK3CG), p84 (PIK3R6)
  CD40/CD40L (trimer)/TRAF6/PI3K Class I family/CBL-b = complex of CBL-b (CBLB), TRAF6, 3 CD40, 3 CD40L (CD40LG), PI3K Class I family
PMID: 11406619
Next: step 20

20. Transport with reaction
Reaction: Akt1 [cytoplasm] => Akt1 {O-phospho-L-serine at 308, O-phospho-L-threonine at 473} [plasma membrane]
Catalyst: CD40/CD40L (trimer)/TRAF6/PI3K Class I family/CBL-b [integral to membrane]
PMID: 11406619, 16260598

21.
Reaction: p38alpha-beta => p38alpha-beta-active (MAPK14) {active}
Catalyst: CD40/CD40L (trimer)/TRAF6 [integral to membrane]
PMID: 10318845, 16260598

22. Complex assembly
Reaction: CD40/CD40L (trimer) [integral to membrane] + 3 TRAF3 => CD40/CD40L (trimer)/TRAF3 (trimer) [integral to membrane]
Where:
  CD40/CD40L (trimer)/TRAF3 (trimer) = complex of 3 TRAF3, 3 CD40, 3 CD40L (CD40LG)
PMID: 9718306, 10433725, 7533327, 7527023, 10318845
Next: step 23, step 24

23. Complex assembly
Inputs: CD40/CD40L (trimer)/TRAF3 (trimer)
Location: integral to membrane
Positive regulators: the process epithelial cell
PMID: 12122011, 11714736

24.
Reaction: JNK family-active (MAPK8) {active} => JNK family {inactive}
Catalyst: CD40/CD40L (trimer)/TRAF3 (trimer) [integral to membrane]
Positive regulators: the process B-Lymphocyte
Where:
  JNK family {inactive} = any of Jnk1 (MAPK8), JNK2 (MAPK9), JNK3 (MAPK10)
PMID: 14981114

25. Complex assembly
Reaction: C4BPA [extracellular region] + CD40 [integral to membrane] => C4BPA/CD40 [integral to membrane]
Where:
  C4BPA/CD40 = complex of CD40, C4BPA
PMID: 12818164
Next: step 26

26.
Reaction: NF kappa B1 p50/RelA/I kappa B alpha {form 3} => NF kappa B1 p50/RelA/I kappa B alpha {form 1}
Location: cytoplasm
Catalyst: C4BPA/CD40 [integral to membrane]
PMID: 12818164
Next: step 27

27. Complex assembly
Reaction: NF kappa B1 p50/RelA/I kappa B alpha {form 1} => I kappa B alpha (NFKBIA) {inactive, ubiquitinylated lysine, O-phospho-L-serine} + NF kappa B1 p50/RelA {active, form 3}
Location: cytoplasm
Where:
  NF kappa B1 p50/RelA {active, form 3} = complex of NF Kappa B1 (NFKB1), RelA
PMID: 16260598
Next: step 28

28. Transport
Reaction: NF kappa B1 p50/RelA {active, form 3} [cytoplasm] => NF kappa B1 p50/RelA {active, form 3} [nucleus]
PMID: 12354380, 16260598
Next: step 29, step 30, step 31, step 32

29. Gene expression
Product: MYC
Positive regulators: NF kappa B1 p50/RelA {active, form 3} [nucleus]
PMID: 12818164, 12354380

30. Complex assembly
Inputs: NF kappa B1 p50/RelA {active, form 3}
Location: nucleus
PMID: 16260598

31. Gene expression
Product: A20 (TNFAIP3)
Positive regulators: NF kappa B1 p50/RelA {active, form 3} [nucleus]
PMID: 12818164, 12354380

32. Gene expression
Product: BCL-X(L) (BCL2L1)
Positive regulators: NF kappa B1 p50/RelA {active, form 3} [nucleus]
PMID: 12818164, 12354380

33. Complex assembly
Reaction: 3 CD40/JAK3 + CD40L (trimer) => CD40/CD40L (trimer)/JAK3 (trimer)
Location: integral to membrane
Positive regulators: the process Monocyte
Where:
  CD40/JAK3 = complex of JAK3, CD40
  CD40/CD40L (trimer)/JAK3 (trimer) = complex of 3 CD40, 3 JAK3 {O4'-phospho-L-tyrosine at 980}, 3 CD40L (CD40LG)
PMID: 1385114, 9133417, 1374165, 10395671
Next: step 34

34.
Reaction: STAT5A => STAT5A {O4'-phospho-L-tyrosine at 694}
Location: cytoplasm
Catalyst: CD40/CD40L (trimer)/JAK3 (trimer) [integral to membrane]
PMID: 10395671
Next: step 35

35. Complex assembly
Reaction: 2 STAT5A {O4'-phospho-L-tyrosine at 694} => STAT5A (dimer)
Location: cytoplasm
Where:
  STAT5A (dimer) = complex of 2 STAT5A {O4'-phospho-L-tyrosine at 694}
PMID: 10395671
Next: step 36

36. Transport
Reaction: STAT5A (dimer) [cytoplasm] => STAT5A (dimer) [nucleus]
PMID: 10395671

37. Complex assembly
Reaction: cIAP1/cIAP2 + TRAF2 [cytoplasm] => cIAP1/cIAP2/TRAF2
Where:
  cIAP1/cIAP2/TRAF2 = complex of cIAP2 (BIRC3), TRAF2, cIAP1 (BIRC2)
PMID: 18997794
Next: step 38

38. Complex assembly
Reaction: cIAP1/cIAP2/TRAF2 + TRAF3 => cIAP1/cIAP2/TRAF2/TRAF3
Where:
  cIAP1/cIAP2/TRAF2/TRAF3 = complex of TRAF3, cIAP2 (BIRC3), TRAF2, cIAP1 (BIRC2)
PMID: 18997792, 18997794
Next: step 39

39.
Reaction: NIK (MAP3K14) {active} [cytoplasm] => NIK (MAP3K14) {inactive, ubiquitination}
Catalyst: cIAP1/cIAP2/TRAF2/TRAF3
PMID: 18997792, 18997794

40.
Inputs: NIK (MAP3K14) {active}
Location: cytoplasm
PMID: 18997792, 18997794

Participating genes (36): AKT1, BCL2L1, BIRC2, BIRC3, C4BPA, CBLB, CD40, CD40LG, FCAMR, IL4, JAK3, JUN, MAP2K4, MAP3K1, MAP3K14, MAPK10, MAPK11, MAPK14, MAPK8, MAPK9, MYC, NFKB1, NFKBIA, PIK3CA, PIK3CB, PIK3CG, PIK3R1, PIK3R6, RELA, STAT5A, TDP2, TNFAIP3, TRAF1, TRAF2, TRAF3, TRAF6